Reaction catalysed:
- a protopanaxadiol-type ginsenoside with two glycosyl residues at position 20 + H2O = a protopanaxadiol-type ginsenoside with a single glucosyl residue at position 20 + a monosaccharide
Rhea reactions: (20S)-ginsenoside Rb1 + H2O = (20S)-ginsenoside Rd + D-glucose (RHEA:38339)

This is EC 3.2.1.195, 20-O-multi-glycoside ginsenosidase.
Class: Hydrolases (EC 3.-.-.-) > Glycosylases (EC 3.2.-.-) > Glycosidases, i.e. enzymes hydrolyzing O- and S-glycosyl compounds (EC 3.2.1.-)
Comments:
- The 20-O-multi-glycoside ginsenosidase catalyzes the hydrolysis of the 20-O-alpha-(1->6)-glycosidic bond and the 20-O-beta-(1->6)-glycosidic bond of protopanaxadiol-type ginsenosides.
- The enzyme usually leaves a single glucosyl residue attached at position 20, although it can cleave the remaining glucosyl residue with a lower efficiency.
- Starting with a ginsenoside that is glycosylated at positions 3 and 20, such as ginsenosides Rb1, Rb2, Rb3 and Rc, the most common product is ginsenoside Rd, with a low amount of ginsenoside Rg3 also formed.
